Cannabinoid receptor-dependent mechanisms whereby AEA leads to tumor growth suppression and/or cell death
Changes in the Endocannabinoid System May Give Insight into new and Effective Treatments for Cancer. Gianfranco Alpini, et al. Vitam Horm. ;81:469-485. PMC2791688, F1

Schematic diagram of the cannabinoid receptor-dependent mechanisms whereby AEA leads to tumor growth suppression and/or cell death. AEA may act via the Cb1 receptor to activate the cAMP/PKA/MAPK pathway or to increase the production of ceramide. These effects ultimately result in a decrease in the expression of various growth factor receptors and decrease cell cycle progression. Alternatively, AEA may activate either Cb2 or VR1 to elicit a similar response, although the mechanism by which this occurs is not clear.

Possible Homo sapiens genes, matched automatically to the figure's text: PRKAR1B, MAPK3, PRKAR1A, PRKACG, TRPV1, PRKAR2B, MAPK1, MAPK14, PRKACA, PRKAR2A, MAPK8, MAPK12, PRKACB, MAPK11, MAPK10, CNR1, MAPK9, CNR2, MAPK13
